Fatty acid biosynthesis in Staphylococcus aureus (strain Mu3 / ATCC 700698)

Class: Lipid metabolism

Member: Acyl carrier protein, gene acpP (SAHV_1222), UniProt A7X1J8
  Location: Cytoplasm
  Function: Carrier of the growing fatty acid chain in fatty acid biosynthesis.
  Evidence for the pathway: by sequence model
Member: Beta-ketoacyl-[acyl-carrier-protein] synthase III, gene fabH (SAHV_0978), UniProt A7X0K2, EC 2.3.1.180
  malonyl-[ACP] + acetyl-CoA + H(+) = 3-oxobutanoyl-[ACP] + CO2 + CoA [RHEA:12080]
  Location: Cytoplasm
  Evidence for the pathway: by sequence model
